Organism: Schizosaccharomyces pombe
Source: Gene Ontology annotations (PomBase)

Targets (1):
- erf1 (SPAC1834.01), cytoplasmic translation release factor class I eRF1: target of peptide chain release factor N(5)-glutamine methyltransferase activity, orthology

Protein: mtq2
Regulator gene: SPAC323.05c, eRF1 methyltransferase Mtq2
